Ethinyl Estradiol
Gadus morhua, Comparative Toxicogenomics Database, MeSH D004997

Ethinyl Estradiol results in decreased activity of protein:
- CYP1A (PMID 15701172)

Ethinyl Estradiol results in decreased expression of mRNA:
- CYP1A (PMID 27388235)

Ethinyl Estradiol results in increased expression of mRNA:
- FABP1 (PMID 27388235)

Interactions in context:
- [Ethinyl Estradiol co-treated with Chlorpyrifos co-treated with Diethylhexyl Phthalate co-treated with perfluorooctanoic acid] results in decreased expression of CYP24A1 mRNA (PMID 27388235)
- Ethinyl Estradiol results in decreased expression of and results in decreased activity of CYP3A protein (PMID 15701172)
- [Ethinyl Estradiol co-treated with Chlorpyrifos co-treated with Diethylhexyl Phthalate co-treated with perfluorooctanoic acid] results in increased expression of FABP1 mRNA (PMID 27388235)
- [Ethinyl Estradiol co-treated with Chlorpyrifos co-treated with Diethylhexyl Phthalate co-treated with perfluorooctanoic acid] results in decreased expression of HMGCRA mRNA (PMID 27388235)
